Astrocytes as Key Regulators of Brain Energy Metabolism: New Therapeutic Perspectives
Astrocytes as Key Regulators of Brain Energy Metabolism: New Therapeutic Perspectives. Elidie Beard, et al. Front Physiol. 2021;12:825816. PMC8787066, F1

Age-related astrocytic and neuronal deficits leading to brain hypometabolism and current therapeutic strategies. Brain glucose hypometabolism is a hallmark of aging and neurodegeneration, as shown in particular by FDG PET studies (1). Resistance to Insulin has been proposed to account, at least in part, for this hypometabolism (2). Astrocytes and neurons both express insulin receptor (IR). Other key features of brain hypometabolism include reduced expression of GLUT1 on astrocytes and endothelial cells (3), decreased aerobic glycolysis (AG) in astrocytes (4) and consequent impaired release of lactate (5), reduced mitochondrial activity in neurons (6) and increased oxidative stress (7). Therapeutic strategies that aim at restoring brain energy metabolism include the use of ketone bodies as alternative energy source for neuronal mitochondrial OxPhos, either through ketogenic diet or medium chain triglycerides (8), targeting IR resistance either directly with intranasal Insulin (9) or Metformin (10), or via activation of GLP-1R (11). Another specific therapeutic approach consists in improving astrocytic AG (12), which results in increased glucose uptake and lactate release by astrocytes. Ac-CoA, acetyl-CoA; AcAc, acetoacetate; β-HB, β-hydroxybutyrate; GLP1-R, glucagon-like peptide 1 receptor; GLUT1, 3, glucose transporter 1, 3; IR, insulin receptor; MCT1, 2, 4, monocarboxylate transporter 1, 2, 4; OxPhos, oxidative phosphorylation; PPP, pentose phosphate pathway; TCA cycle, tricarboxylic acid cycle.
